Organism: Homo sapiens
Source: CellTypist, cell subtype

Members (13):
- BHLHE41, DENND2B, FN1, FTH1, GPNMB, IFI30, INHBA, LPL, MARCO, MRC1, RND3, SERPING1, TREM2

Category: Alveolar macrophages